Linoleic Acids, Conjugated
Bos taurus, Comparative Toxicogenomics Database, MeSH D044243

Linoleic Acids, Conjugated results in decreased expression of mRNA:
- HSD3B1, PTGES, PTGS2 (PMID 21480431)
- CNR2, NAPEPLD (PMID 27262886)

Effects on cell and tissue processes:
- Linoleic Acids, Conjugated results in increased progesterone secretion, in Plasma (PMID 27262886)
